Glutathione metabolism in Geobacillus icigianus
Subsystem of Kulyashov2020 - Genome-Scale Metabolic Model for Geobacillus icigianus (BioModels BIOMD0000001091), a genome-scale metabolic model of Geobacillus icigianus. It holds 12 reactions and 30 genes.
The model assigns no subsystems; reactions are grouped by the KEGG pathway of their KEGG reaction, so a group may be only a fragment of its pathway.

- H+ + Ornithine => CO2 + Putrescine in the cytosol. L-ornithine carboxy-lyase (putrescine-forming) (EC 4.1.1.17), encoded by KFX30918.1 and EP10_18290.
- S-Adenosylmethioninamine + Putrescine => 5-Methylthioadenosine + H+ + Spermidine in the cytosol. S-adenosylmethioninamine:putrescine 3-aminopropyltransferase (EC 2.5.1.16), encoded by EP10_13715 and KFX31813.1 and KFX33943.1 and EP10_08015.
- gamma-Glutamylcysteine => 5-Oxoproline + L-Cysteine in the cytosol. (5-L-Glutamyl)-L-amino-acid 5-glutamyltransferase (cyclizing) (EC 2.3.2.4), encoded by KFX32959.1.
- 5-Oxoproline + ATP + 2 H2O => ADP + L-Glutamate + H+ + Phosphate in the cytosol. 5-oxo-L-proline amidohydrolase (ATP-hydrolysing) (EC 3.5.2.9), encoded by KFX31814.1 and EP10_13720 and KFX34701.1.
- GSH + H2O <=> Cys-Gly + L-Glutamate in the cytosol. glutathione gamma-glutamylaminopeptidase (EC 2.3.2.2, 3.4.19.13), encoded by EP10_02340.
- Cys-Gly + H2O <=> L-Cysteine + Glycine in the cytosol. L-cysteinylglycine dipeptidase (EC 3.4.11.1, 3.4.11.2, 3.4.13.-, 3.4.11.23, 3.4.13.18), encoded by (KFX32710.1 and EP10_11655 and EP10_11005 and KFX32829.1) or EP10_06835.
- ATP + gamma-Glutamylcysteine + Glycine => ADP + GSH + H+ + Phosphate in the cytosol. gamma-L-glutamyl-L-cysteine:glycine ligase (ADP-forming) (EC 6.3.2.3), encoded by KFX35330.1.
- 2 GSH + H2O2 => Oxidized glutathione + 2 H2O in the cytosol. glutathione:hydrogen-peroxide oxidoreductase (EC 1.11.1.9), encoded by KFX32865.1 or KFX32865.1.
- 2 GSH + H2S2O3 <=> Oxidized glutathione + H2S + H+ + Sulfite in the cytosol. Thiosulfate:thiol sulfurtransferase (EC 2.8.1.3), encoded by EP10_01640 and KFX31780.1 and KFX36269.1 and KFX35525.1 and EP10_08025 and KFX33244.1 and EP10_09300.
- TSH + ROOH <=> TSST + ROH + H2O in the cytosol. trypanothione:hydroperoxide oxidoreductase (EC 1.11.1.15), encoded by KFX35032.1 and KFX32881.1.
- 6-Phospho-D-gluconate + NADP => CO2 + NADPH + D-Ribulose5-phosphate in the cytosol. 6-phospho-D-gluconate:NADP+ 2-oxidoreductase (decarboxylating) (EC 1.1.1.44, 1.1.1.351), encoded by EP10_18520.
- beta-D-Glucose 6-phosphate + NADP <=> 6-phospho-D-glucono-1-5-lactone + H+ + NADPH in the cytosol. beta-D-Glucose-6-phosphate:NADP+ 1-oxoreductase (EC 1.1.1.49), encoded by EP10_18455 or KFX30949.1.

Genes: KFX35330.1, KFX30918.1, EP10_18290, KFX32959.1, KFX32710.1, EP10_11655, EP10_11005, KFX32829.1, EP10_06835, KFX32865.1, KFX35032.1, KFX32881.1, EP10_02340, EP10_18520, EP10_13715, KFX31813.1, KFX33943.1, EP10_08015, KFX31814.1, EP10_13720, KFX34701.1, EP10_01640, KFX31780.1, KFX36269.1, KFX35525.1, EP10_08025, KFX33244.1, EP10_09300, EP10_18455, KFX30949.1